Curated chemical-gene interactions, Comparative Toxicogenomics Database
Organism: Macaca mulatta

The compound results in increased activity of protein:
- TAAR1 (PMID 17234900)

Compound: tryptamine (MeSH C030820)
